Complex: SNARE complex STX1A-SNAP25-VAMP1
Organism: Homo sapiens
Complex Portal accession: CPX-26398
Also called: Syntaxin-1A-SNAP25-Synaptobrevin-1 complex
Assembly: Heterotrimer

SNARE complex required for fusion of synaptic vesicles enabling Ca2+-dependent neurotransmitter release at presynaptic terminals, specifically regulation of monoamine release. Mediates membrane fusion through the spontaneous assembly of four complementary SNARE (soluble N-ethylmaleimide-sensitive factor attachment protein receptors) motifs. SNAREs bind to each other in-trans, that is, with SNAREs anchored in each apposed tethered membrane. The assembly process leads to a tight connection between the fusing membranes and initiates membrane fusion. STX1A and SNAP25 are anchored to the presynaptic membrane, whereas VAMP1 is located on the synaptic vesicle membrane.

Properties: When interacting sets of SNAREs are combined, the SNARE motifs spontaneously associate to form elongated coiled coils of four intertwined, parallel alpha-helices (a SNAREpin), with each helix being provided by a different SNARE motif. The centre of the bundle contains 16 stacked layers of interacting side chains. These layers are largely hydrophobic, except for a central 0 layer that contains three highly conserved glutamine (Q) residues and one highly conserved arginine (R) residue. SNARE motifs are classified into Qa-, Qb-, Qc- and R-SNAREs and the hetero-oligomeric SNARE complexes that drive membrane fusion require that each parallel four-helix bundles is invariant and contains one each of the Qa-, Qb-, Qc- and R-SNAREs. SNAP25 contains both a Qb- and Qc-SNARE motif.

Gene Ontology: synaptobrevin 2-SNAP-25-syntaxin-1a complex (GO:0070044); vesicle fusion (GO:0006906); synaptic vesicle membrane (GO:0030672); presynaptic membrane (GO:0042734); neurotransmitter secretion (GO:0007269)

Components:
1. VAMP1 (Vesicle-associated membrane protein 1, UniProt P23763), 1 copy
2. SNAP25 (Synaptosomal-associated protein 25, UniProt P60880), 1 copy
3. STX1A (Syntaxin-1A, UniProt Q16623), 1 copy

Evidence: biological system reconstruction evidence based on paralogy evidence used in manual assertion (ECO:0005546)
References: PMID 37848589, PMID 29139159, PMID 20798282, PMID 26635000